Regulon: T-box(Leu) regulon
Species: Lactobacillus delbrueckii subsp. bulgaricus ATCC BAA-365
Database: RegPrecise 3
Biological process: Amino acid metabolism
Effector: Leu-tRNA
Regulator family: RF00230
Regulog: T-box(Leu) - Lactobacillaceae
Regulator type: RNA regulatory element
Size: 1 genes in 1 operons
Method: comparative genomics reconstruction; positions are relative to the first gene's start codon

Regulated operons:
Operon leuS
  Element: ATAAAGGGCAGGGAC... at -239 (score 90.4)
  leuS (LBUL_1451): Leucyl-tRNA synthetase (EC 6.1.1.4)
